Organism: Limosilactobacillus reuteri (strain DSM 20016) (Lactobacillus reuteri)

Member: tRNA (guanine-N(7)-)-methyltransferase, gene trmB (Lreu_1260), UniProt A5VKZ3, EC 2.1.1.33
  guanosine(46) in tRNA + S-adenosyl-L-methionine = N(7)-methylguanosine(46) in tRNA + S-adenosyl-L-homocysteine [RHEA:42708]
  Evidence for the pathway: by sequence model

Pathway: N(7)-methylguanine-tRNA biosynthesis (trna modification) in Limosilactobacillus reuteri (strain DSM 20016) (Lactobacillus reuteri).
